HTRA2 (HtrA serine peptidase 2)
Signalling relations curated in SPIKE. Organism: Homo sapiens.

- Upstream: PARK7 activates (+) HTRA2 by phosphorylation. Found in D.Melanogaster [Tain 2009, PMID 19282869]
- Upstream: BAK1 activates (+) HTRA2 by indirect [van Loo 2002, PMID 12232790]
- Upstream: BIRC6 inhibits (-) HTRA2 by ubiquitination [Sekine 2005, PMID 15781261]
- Upstream: BAX activates (+) HTRA2 by indirect [van Loo 2002, PMID 12232790]
- Downstream: HTRA2 inhibits (-) BIRC6 by physical interaction [Bartke 2004, PMID 15200957]
- Downstream: HTRA2 inhibits (-) BIRC3 by physical interaction [Suzuki 2001, PMID 11583623]
- Downstream: HTRA2 inhibits (-) BIRC2 by physical interaction [Suzuki 2001, PMID 11583623] [Verhagen 2002, PMID 11604410]
- Downstream: HTRA2 inhibits (-) XIAP by physical interaction [Hegde 2002, PMID 11606597] [van Loo 2002, PMID 11803371] [Verhagen 2002, PMID 11604410]
- Downstream: HTRA2 inhibits (-) IAP-fam [Cory S 2002, PMID 12209154]
- Interacts with: MAPK14 (IP) [PMID 16713569]; BIRC7 (Y2H) [PMID 11801603, 17145710]; NDUFA13 (Y2H) [PMID 17297443]; DIABLO (IP) [PMID 16713569]; BIRC6 (IP) [PMID 16713569]; TNFRSF14 (Y2H) [PMID 17145710, 17353931]; BIRC2 (IP) [PMID 16713569]; XIAP (IP) [PMID 11602612, 16713569]; RNPS1 (Y2H) [PMID 17145710]; USP7 (IP) [PMID 16713569]